Schematic picture suggesting the possible sequence of events at mitochondrial level after I/R injury in response to activation of the putative non-nuclear ER pathway
Non-genomic Effects of Estrogen on Cell Homeostasis and Remodeling With Special Focus on Cardiac Ischemia/Reperfusion Injury. Rossella Puglisi, et al. Front Endocrinol (Lausanne). 2019;10:733. PMC6823206, F2
